One subsystem of iRM23NL: Genome-scale metabolic model of Rothia mucilaginosa DSM20746 (BioModels MODEL2310240001), a genome-scale metabolic model of Rothia mucilaginosa ATCC 25296: 10 reactions and 7 genes.

reaction | equation | compartment | EC | gene rule | PMID
Galactokinase | ATP + D-Galactose <=> ADP + Alpha-D-Galactose 1-phosphate + H+ | cytosol | 2.7.1.6 | - | -
UDPglucose--hexose-1-phosphate uridylyltransferase | Alpha-D-Galactose 1-phosphate + UDPglucose <=> D-Glucose 1-phosphate + UDPgalactose | cytosol | 2.7.7.12 | - | -
UTP-glucose-1-phosphate uridylyltransferase (irreversible) | D-Glucose 1-phosphate + H+ + UTP => Diphosphate + UDPglucose | cytosol | 2.7.7.64, 2.7.7.9 | galU | -
UDPglucose 4-epimerase | UDPglucose <=> UDPgalactose | cytosol | 5.1.3.2 | ROTMU0001_RS01710 or galE | -
Hexokinase (D-mannose:ATP) | ATP + D-Mannose => ADP + H+ + D-Mannose 6-phosphate | cytosol | 2.7.1.1, 2.7.1.7 | - | -
Mannose-6-phosphate isomerase | D-Mannose 6-phosphate <=> D-Fructose 6-phosphate | cytosol | 5.3.1.8 | ROTMU0001_RS06915 | -
Mannose-1-phosphate guanylyltransferase (GDP) | GDP + H+ + D-Mannose 1-phosphate => GDP-D-mannose + Phosphate | cytosol | 2.7.7.22 | ROTMU0001_RS07225 | -
Phosphoglucosamine mutase | D-Glucosamine 1-phosphate <=> D-Glucosamine 6-phosphate | cytosol | 5.4.2.10 | glmM | -
UDP-N-acetylglucosamine 2-epimerase | UDP-N-acetyl-D-glucosamine <=> UDP-N-acetyl-D-mannosamine | cytosol | 5.1.3.14 | - | -
UDP-N-acetylglucosamine 1-carboxyvinyltransferase | Phosphoenolpyruvate + UDP-N-acetyl-D-glucosamine => Phosphate + UDP-N-acetyl-3-O-(1-carboxyvinyl)-D-glucosamine | cytosol | 2.5.1.7 | murA | -

Genes: galU, ROTMU0001_RS07225, ROTMU0001_RS06915, glmM, murA, ROTMU0001_RS01710, galE

Subsystem: Amino sugar and nucleotide sugar metabolism